guaiacol biosynthesis

Organisms with evidence: Nicotiana tabacum, Solanum lycopersicum, Solanum pennellii
Source: PlantCyc 17.0

Steps:
1. S-adenosyl-L-methionine + catechol => guaiacol + S-adenosyl-L-homocysteine + H+ (EC 2.1.1.6; RXN18C3-60)
   enzyme: catechol O-methyltransferase [Nicotiana tabacum], encoded by OMT; evidence: PMID 3566281, 7518088, 10482677. Note: Three ortho-diphenol-O-methyltransferases have been identified in Nicotiana tabacum and shown to exhibit different substrate specificities. OMT I was shown to be involved in the lignin biosynthetic pathway whereas OMT II and III were pathogen-inducible and shown to methylate catechol to form guaiacol [PMID 7518088]. Slightly different molecular weights have been reported for the isoforms OMT II and OMT III which appear to be encoded by the same gene but modified post-translationally which explains the small molecular weight difference and digestibility by proteases. The gene was identified through immuno-detection screening an expression library obtained from tobacco mosaic virus (TMV) infected Nicotiana tabacum leaves with an purified antibody raised against OMT III. The unusual low sequence similarity of the new catechol O-methyltransferase (OMT) with other plant O-methyltransferases was the rational for creating a new class of OMTs characterized by its specificity for ortho-diphenolic substrates and inducibility by pathogens or elicitors. A genomic DNA analysis of two other Nicotiana species, i.e. Nicotiana sylvestris and Nicotiana tomentosifromis indicated that the catechol O-methyltransferase (OMT) from Nicotiana tabacum has been derived from those two Nicotiana species. It could also be shown that the catechol O-methyltransferase encoded by OMT exhibited a methylation activity towards trans-caffeoyl-CoA forming feruloyl-CoA which was proposed to be a pathogen-related response through depositing hydroxylated cinnamate derivatives into the cell wall as a barrier against attacking pathogens.
   enzyme: catechol O-methyltransferase [Solanum lycopersicum], encoded by CTOMT1; evidence: PMID 22103597. Note: Candidate genes for ortho-diphenol-O-methyltransferases in Solanum lycopersicum have been identified utilizing the coding sequences of confirmed O-methyltransferases specific for orthodiphenolic substrates from other plants. These coding sequences were used as probes to find orthologous genes from ripe tomato fruits. The cDNA of the identified gene (CTOMT1) was cloned, recombinant expressed in E. coli and subjected to biochemical assays to determine catalytic properties of the respective protein. It could be shown that the CTOMT1 encoded protein was highly specific towards catechol forming guaiacol. The molecular function of the CTOMT1 encoded protein as catechol O-methyltransferase could be confirmed in vivo in transgenic tomato plants which either overexpressed CTOMT1 or had the gene eliminated in knock-out plants. CTOMT1 overexpressing plants increased the production of guaiacol significantly whereas the knock-out plants showed a considerable reduction in the biosynthesis of this volatile. Feeding experiments with exogenous applied catechol on wild type and overexpressing fruit pericarp discs also exhibited a significant difference in the formation of guaiacol and also indicated that not only the gene expression but also the availability of catechol determines the conversion to guaiacol to a certain degree. In addition, using introgression lines between Solanum pennellii and Solanum lycopersicum allowed the localization of the guaiacol quantitative trait locus (QTL) to chromosome 10.
   enzyme: catechol O-methyltransferase [Solanum pennellii], encoded by CTOMT1; evidence: PMID 22103597. Note: Utilizing the gene CTOMT1 encoding for the ortho-diphenol-O-methyltransferases in Solanum lycopersicum the orthologous gene in Solanum pennellii was cloned, sequenced and recombinant expressed in E. coli. It was demonstrated that the catalytic properties of the Solanum pennellii CTOMT1 encoded protein was not that much different from the CTOMT1 coded catechol O-methyltransferase from Solanum lycopersicum. It could be shown that the CTOMT1 encoded protein obtained from Solanum pennellii was also very specific towards catechol and formed the O-methylated guaiacol, hence acting as catechol O-methyltransferase.

Genes (2): OMT, CTOMT1

Identifier: PWY18C3-23
Pathway class: Volatile Benzenoid Biosynthesis
Linked pathways: guaiacol -> phenylpropanoid volatiles glycoconjugation (tomato)
Expected taxonomic range: Eukaryota; Bacteria
References: PMID 17717024, 19241574, 20456053, 22633806, 12644227, 19346240, 12952431, 20092321, 5012655, 7518088, 22103597, 24408651, 10482677, 3566281

Summary:
Breeding programs for economical important crops have been mainly directed towards improving yield, shelf life, color and resistance against stress factors of biotic and abiotic nature [PMID 17717024].However, perfecting flavor has been proved to be much more difficult because of the large number of different compounds involved. For instance, the flavor of tomato is comprised of sugars, acids and more than 30 volatiles [PMID 19241574, 20456053, 22633806]. The volatile organic compound (VOC) guaiacol is one of the distinct aroma forming compounds which gives off an smoky bouquet [PMID 12644227] which has been labeled as a undesirable property for many fruits [PMID 19346240] (see also phenylpropanoid volatiles glycoconjugation (tomato) and for a summery superpathway of methylsalicylate metabolism). Nevertheless, guaiacol is contained in a number of processed food, for instance wine, coffee, tea and cocoa [PMID 10554288, 12952431, 20092321]. The methylation of catechol giving rise to guaiacol is catalyzed by a new class of O-methyltransferases characterized by its specificity for ortho-diphenolic substrates and inducibility by pathogens or elicitors [PMID 7518088]. It has been demonstrated in tomato species such as Solanum lycopersicum and Solanum pennellii that the catechol O-methyltransferase encoded by CTOMT1 exhibited a very high affinity towards catechol which was confirmed in both in vitro and in vivo experiments. Transgenic tomato plants which either overexpressed CTOMT1 or had the gene eliminated in knock-out plants showed a corresponding enhanced or significantly reduced production of guaiacol [PMID 22103597]. Tobacco (Nicotiana tabacum) contains three such ortho-diphenolic O-methyltransferases, i.e. OMT I, II, and III which have been shown to exhibit different substrate specificities. OMT I was shown to be involved in the lignin biosynthetic pathway whereas OMT II and III were pathogen-inducible [PMID 24408651] and shown to methylate catechol to form guaiacol [PMID 7518088]. OMT II and III are isoforms which appear to be encoded by the same gene but modified post-translationally which explains small molecular weight differences and digestibility by proteases [PMID 7518088]. The OMT gene encoding the catechol O-methyltransferase was identified through immuno-detection screening an expression library obtained from tobacco mosaic virus (TMV) infected Nicotiana tabacum leaves [PMID 7518088] with an purified antibody raised against OMT III [PMID 3566281]. A genomic DNA analysis of wild type tobacco species supports the notion that the catechol O-methyltransferase (OMT) from Nicotiana tabacum has been derived from predecessor genes in Nicotiana sylvestris and Nicotiana tomentosifromis [PMID 7518088]. Interestingly, the catechol O-methyltransferase encoded by OMT in Nicotiana tabacum also displayed a pronounced activity towards trans-caffeoyl-CoA forming feruloyl-CoA [PMID 10482677]. It has been reported previously that hydroxylated cinnamate derivatives are increasingly deposited into the cell wall as a barrier in response to pathogen attacks. These results would be in line with the reported enhanced expression of the gene following pathogenic infection or elicitor treatment [PMID 5012655, 24408651].
